Pathway figure: Lipid synthesis pathway in S
Paper: Staphylococcus aureus requires cardiolipin for survival under conditions of high salinity. Melody Tsai, et al. BMC Microbiol. 2011;11:13-13. PMC3030509, F3

Caption: Lipid synthesis pathway in S. aureus (modified from the KEGG pathway database). SA1155 (cls1) and SA1891 (cls2) are homologs of the B. subtilis cls gene.
